Reaction: (E)-phenylacetaldehyde oxime,[reduced NADPH---hemoprotein reductase]:oxygen oxidoreductase
KEGG reaction R11732

[Equation]
(E)-Phenylacetaldoxime + [Reduced NADPH---hemoprotein reductase] + Oxygen <=> Mandelonitrile + [Oxidized NADPH---hemoprotein reductase] + 2 H2O

[Compounds]
- H2O (C00001, H2O)
- Oxygen (C00007, O2)
- Mandelonitrile (C00561, C8H7NO)
- [Reduced NADPH---hemoprotein reductase] (C03024)
- [Oxidized NADPH---hemoprotein reductase] (C03161)
- (E)-Phenylacetaldoxime (C19714, C8H9NO)

[Substrate-product pairs]
- Mandelonitrile / (E)-Phenylacetaldoxime (RC01713)

[Enzymes]
- phenylacetaldehyde oxime monooxygenase (EC 1.14.14.44)

[Comment]
- three-step reaction (see R10041+R07638+R11733)

[Cross-references]
- RHEA: 52159
